2 reactions in ModelSEED biochemistry, ordered through shared intermediates.

1. rxn17994 | endo-(1->4)-beta-xylan 4-xylanohydrolase | 1-4-beta-Xylan <=> 1-4-D-xylooligosaccharides | EC 3.2.1.8
2. rxn17960 | exo-1,4-beta-xylosidase | H2O + 1-4-D-xylooligosaccharides <=> beta-D-Xylose | EC 3.2.1.37

These steps belong to the MetaCyc pathway (1,4)-β-D-xylan degradation.
Classes: Xylan Degradation; Glycan Degradation; Polysaccharide Degradation; Polymeric Compound Degradation; Glycan Pathways; Carbohydrate Degradation; Degradation/Utilization/Assimilation